Capsaicin
Mustela putorius furo, Comparative Toxicogenomics Database, MeSH D002211

Capsaicin results in increased expression of:
- FOS (PMID 10742536)
